Glycan: (Gal)1 (GlcNAc)5 (LFuc)1 (Man)3 (Asn)1
KEGG glycan G10777

## Properties
- Mass: 1810.7 (Asn)
- Composition: (Gal)1 (GlcNAc)5 (LFuc)1 (Man)3 (Asn)1
